Pathway figure: Significant deregulated key signaling nodes of JAK-Wnt signaling axis are represented in Jurkat cells after treatment with N4-Eru
Paper: Identification of Deregulated Signaling Pathways in Jurkat Cells in Response to a Novel Acylspermidine Analogue-N4-Erucoyl Spermidine. Syed Shoeb Razvi, et al. Epigenet Insights. 2018;11:2516865718814543. PMC6262497, F5

Caption: Significant deregulated key signaling nodes of JAK-Wnt signaling axis are represented in Jurkat cells after treatment with N4-Eru. KEGG pathway analysis of differentially expressed genes is depicted with an asterisk.
